A drug

## Properties
* Formula: C35H46ClN5O9S
* Exact mass: 747.2705
* Mol weight: 748.29

## Efficacy
* Antiviral, Protease inhibitor

## Targets
* HCV NS3/4A protease

## Pathways of the targets
* Viral genome structure (ko03230)
* Viral replication (ko03240)
* Hepatitis C (ko05160)

## Metabolism
* Enzyme: CYP3A
* Transporter: ABCB1, SLCO1B1

## Interactions
* CYP inhibition: CYP2D6
* CYP induction: CYP3A4
* Transporter inhibition: SLCO1B1, SLCO1B3, ABCB1

## Class
* Antiviral
* DG03198  Anti-HCV agent
* DG02001  HCV NS3/4A protease inhibitor
* Metabolizing enzyme substrate
* DG01633  CYP3A/CYP3A4 substrate
* Metabolizing enzyme inhibitor
* DG01645  CYP2D6 inhibitor
* Metabolizing enzyme inducer
* DG02853  CYP3A/CYP3A4 inducer
* DG01635  CYP3A4 inducer
* Transporter substrate
* DG01665  ABCB1 substrate
* DG02856  SLCO1B1 substrate
* Transporter inhibitor
* DG01622  ABCB1 inhibitor
* DG02865  SLCO1B1 inhibitor
* DG02907  SLCO1B3 inhibitor

Name of this drug: Asunaprevir (JAN/USAN)
KEGG drug D10093
Also called: Sunvepra (TN)

## Classification
* Anatomical Therapeutic Chemical (ATC) classification > J ANTIINFECTIVES FOR SYSTEMIC USE > J05 ANTIVIRALS FOR SYSTEMIC USE > J05A DIRECT ACTING ANTIVIRALS > J05AP Antivirals for treatment of HCV infections > J05AP06 Asunaprevir
* Drug groups > Antiviral > DG03198  Anti-HCV agent > DG02001  HCV NS3/4A protease inhibitor
* Drug groups > Metabolizing enzyme substrate > DG01633  CYP3A/CYP3A4 substrate
* Drug groups > Metabolizing enzyme inhibitor > DG01645  CYP2D6 inhibitor
* Drug groups > Metabolizing enzyme inducer > DG02853  CYP3A/CYP3A4 inducer > DG01635  CYP3A4 inducer
* Drug groups > Transporter substrate > DG01665  ABCB1 substrate
* Drug groups > Transporter substrate > DG02856  SLCO1B1 substrate
* Drug groups > Transporter inhibitor > DG01622  ABCB1 inhibitor
* Drug groups > Transporter inhibitor > DG02865  SLCO1B1 inhibitor
* Drug groups > Transporter inhibitor > DG02907  SLCO1B3 inhibitor
* Antimicrobials > Antivirals > Polyprotein cleavage inhibitor > HCV NS3/4A inhibitor
* Antimicrobials abbreviations > Antivirals > Polyprotein cleavage inhibitor > HCV NS3/4A inhibitor
* New drug approvals in Japan [br08318.html] > Drugs with new active ingredients
* Drug metabolizing enzymes and transporters [br08309.html] > Drug metabolizing enzymes
* Drug metabolizing enzymes and transporters [br08309.html] > Drug transporters

## Comment
* Treatment of hepatitis C
* ATC code: J05AP06

## Cross-references
* CAS: 630420-16-5
* PubChem: 135626812
* PDB-CCD: 2R9[PDBj]
* LigandBox: D10093
